Possible Homo sapiens genes, matched automatically to the figure's text: GC, ATP7A, DLAT
Possible Mus musculus genes, matched automatically to the figure's text: Gc, cac, Atp7a, sar, da, Dlat, Ad

Caption: Copper ion-mediated cell death in DCM. Copper can mediate various types of cell death in vivo, mainly including apoptosis, autophagy, pyroptosis, and cuproptosis recently discovered via copper-mediated. The different apoptosis pathways are triggered by copper at different time points of the exposure period, as the increase in transcripts was sequential []. Apoptosis mainly occurs in mitochondria, nucleus, and endoplasmic reticulum. Autophagy is mainly due to the activation of mTOR-ULK1/2 signaling pathway by copper ion, which is a self-protection mechanism of the body, but excessive autophagy can cause pathological damage to the body []. Pyroptosis is caused by copper ion through Fenton/Haber Weiss reactions that occur and involve destructive cell death mediated by ROS [, ]. Cuproptosis mainly occurs in cells with high energy demand and abundant mitochondria. Excessive copper ions participate in TCA process under the action of FDX1, which can induce DLAT aggregation and lead to abnormal mitochondrial protein folding, followed by the loss of Fe-S protein, resulting in cell death due to energy metabolism defects []. Besides, copper ions can lead to redox imbalance, and the antioxidant defense of GSH and SOD is insufficient to resist the damaging effect of ROS [].
Paper: The Molecular Mechanisms of Defective Copper Metabolism in Diabetic Cardiomyopathy. Xiangning Cui, et al. Oxid Med Cell Longev. 2022;2022:5418376. PMC9553361, F2
Pathway figure: Molecular Mechanisms of Defective Copper Metabolism in Diabetic Cardiomyopathy
